exc-1 (WB:WBGene00001362)
Organism: Caenorhabditis elegans
Type: Gene Ontology causal activity model

Annotated activities:
- exc-1 acts in epithelial cell development [PMID 10491271]
- exc-1 acts in regulation of tube size [PMID 10491271]